succinate to cytochrome c oxidase via plastocyanin

Organisms with evidence: Chlamydomonas reinhardtii, Synechococcus elongatus PCC 7942 = FACHB-805
Source: MetaCyc
The source copy stores no step order; order and directions below are inferred from shared metabolites.

Steps:
1. 4 reduced plastocyanin + oxygen [out] + 8 H+ [out] => 4 H+ + 4 oxidized plastocyanin + 2 H2O [out] (EC 7.1.1.9; RXN1YI0-22)
   enzyme: plastocyanin oxidase, gene not recorded
   follows step 3
2. succinate [out] + a plastoquinone => fumarate [out] + a plastoquinol (EC 1.3.5.1; RXN1YI0-14)
   enzyme: succinate dehydrogenase, gene not recorded
   follows step 3
3. a plastoquinol + 2 oxidized plastocyanin + 2 H+ [out] => a plastoquinone + 2 reduced plastocyanin + 4 H+ (EC 7.1.1.6; PLASTOQUINOL--PLASTOCYANIN-REDUCTASE-RXN)
   enzyme: plastoquinol-plastocyanin reductase [Chlamydomonas reinhardtii], encoded by petA (P23577) + petB (Q00471) + petD (P23230) + petG (Q08362) + petL (P50369) + PETN (CHLREDRAFT_177155) + petM (Q42496) + petC (P49728)
   enzyme: plastoquinol-plastocyanin reductase [Synechococcus elongatus], encoded by petC (Synpcc7942_1232) + petM (Synpcc7942_2426) + petD (Synpcc7942_2332) + petG (Synpcc7942_1479) + petN (Synpcc7942_0475) + petB (Synpcc7942_2331) + petA (Synpcc7942_1231)
   follows step 1

Genes (9): petA, petB, petD, petG, petL, PETN, petM, petC, petN

Identifier: PWY1YI0-3
Pathway class: Aerobic Respiration; Electron Transfer Chains
Expected taxonomic range: Viridiplantae; Cyanobacteriota
